Disease: Isovaleric acidemia
KEGG disease H00173
Category: Inherited metabolic disorder

Isovaleric acidemia (IVA) is an autosomal recessive inborn error of leucine metabolism caused by a deficiency of the mitochondrial enzyme isovaleryl-CoA dehydrogenase resulting in the accumulation of derivatives of isovaleryl-CoA.

## Genes
  IVD (isovaleryl-CoA dehydrogenase)

## Pathways
  Valine, leucine and isoleucine degradation (hsa00280)

## Networks
  Valine, leucine and isoleucine degradation (nt06024)

## Parent group
  Secondary hyperammonemia

## Classification
  Human diseases in ICD-11 classification > 05 Endocrine, nutritional or metabolic diseases > Metabolic disorders > Inborn errors of metabolism > 5C50  Inborn errors of amino acid or other organic acid metabolism
  Pathway-based classification of diseases > Amino acid metabolism > nt06024  Valine, leucine and isoleucine degradation

## Cross-references
  ICD-11: 5C50.E0
  MeSH: C538167
  OMIM: 243500

## References
  Vockley J and Ensenauer R. Isovaleric acidemia: new aspects of genetic and phenotypic heterogeneity. Am J Med Genet C Semin Med Genet 142C:95-103 (2006) doi:10.1002/ajmg.c.30089
  Ensenauer R et al. A common mutation is associated with a mild, potentially asymptomatic phenotype in patients with isovaleric acidemia diagnosed by newborn screening. Am J Hum Genet 75:1136-42 (2004) doi:10.1086/426318
